Protein: H3-3A (H3.3 histone A)
Species: Bos taurus
Database: PhosphoSitePlus regulatory sites
Protein type: DNA-binding
UniProt: Q5E9F8

Modified sites with a known effect (1):
- K36 dimethylation: APSTGGVkKPHRYRP | domain Histone | process: cell cycle regulation; cell growth, inhibited; transcription, inhibited | PMID 16805913
